Probable cytochrome c peroxidase (yhjA, b3518, UniProt P37197)

Organism: Escherichia coli K-12 MG1655
EC: 1.11.1.-
General function: Involved in electron carrier activity
Specific function: 2 ferrocytochrome c + H(2)O(2) = 2 ferricytochrome c + 2 H(2)O

Metabolites
Ferricytochrome c; Ferrocytochrome c; Hydrogen peroxide; Water

Gene Ontology
Function: binding; catalytic activity; cation binding; electron carrier activity; heme binding; ion binding; iron ion binding; metal ion binding; oxidoreductase activity; transition metal ion binding
Process: metabolic process; oxidation reduction

References
PMID 9278503, PMID 16738553, PMID 8041620